2-((2,4-dichlorphenyl)amino)-N-((tetrahydro-2H-pyran-4-yl)methyl)-4-(trifluoromethyl)-5-pyrimidinecarboxamide
organism not stated, Comparative Toxicogenomics Database, MeSH C520846

Interactions in context:
- 2-((2,4-dichlorphenyl)amino)-N-((tetrahydro-2H-pyran-4-yl)methyl)-4-(trifluoromethyl)-5-pyrimidinecarboxamide binds to and results in increased activity of CNR2 protein (PMID 21923175)
